Smoc1 (MGI:MGI:1929878)
Organism: Mus musculus
Type: Gene Ontology causal activity model

Annotated activities:
- Smoc1 has extracellular matrix binding [direct assay: PMID 18757743]
- Smoc1 acts causally upstream of or within positive regulation of cell-substrate adhesion [direct assay: PMID 18757743]
- Smoc1 acts causally upstream of or within extracellular matrix organization [direct assay: PMID 18757743]
Other statements:
- Smoc1 (located in basement membrane (part of embryo)) [direct assay: PMID 18757743]